UGT1A1 (UDP glucuronosyltransferase 1 family, polypeptide A1)
Signalling relations curated in SPIKE. Organism: Homo sapiens.

- Interacts with: CD40 (IP) [PMID 17353931]; CCN4 (IP) [PMID 17353931]; HLA-B (IP) [PMID 17353931]; IKBKE (IP) [PMID 17353931]; TNFRSF14 (IP) [PMID 17353931]; HLA-A (IP) [PMID 17353931]